CEL (Bile salt-activated lipase, P30122), Bos taurus

Lipid metabolism enzyme curated in SwissLipids (SLP:000000735). Curated reactions: 2.

1. acetyl ester + H2O => aliphatic alcohol + H+ + acetate (RHEA:12958)
2. 1,2,3-tri-(9Z-octadecenoyl)-glycerol + H2O => (9Z)-octadecenoate + di-(9Z)-octadecenoylglycerol + H+ (RHEA:38576)